Relations of Homo sapiens SLC6A8 in Recon X, through Pathway Commons
These relations were computed from reaction records, so a cited paper may support only one of the underlying steps.

SLC6A8 catalyses a step that follows the step catalysed by ATP1A1 [PMID 2430951, 2477373, 2559024, 2838329, 7945388, 7953292 and 14 more]; ATP1A2 [PMID 2430951, 2477373, 2559024, 2838329, 7945388, 7953292 and 14 more]; ATP1A3 [PMID 2430951, 2477373, 2559024, 2838329, 7945388, 7953292 and 14 more]; ATP1A4 [PMID 2430951, 2477373, 2559024, 2838329, 7945388, 7953292 and 14 more]; ATP1B1 [PMID 2430951, 2477373, 2559024, 2838329, 7945388, 7953292 and 14 more]; ATP1B2 [PMID 2430951, 2477373, 2559024, 2838329, 7945388, 7953292 and 14 more]; ATP1B3 [PMID 2430951, 2477373, 2559024, 2838329, 7945388, 7953292 and 14 more]; ATP1B4 [PMID 8833915, 9159180, 10456317, 12719981]; CKB [PMID 2883200, 3034271, 12719981]; CLTRN [PMID 12719981, 15632147, 18195088, 18400692, 19184091, 19657969]; GAMT [PMID 2001229, 12719981]; RRM1 [PMID 1324004, 2206910, 12719981, 14722772, 15166008, 16956961 and 2 more]; RRM2 [PMID 1324004, 2206910, 12719981, 14722772, 15166008, 16956961 and 2 more]; RRM2B [PMID 1324004, 2206910, 12719981, 14722772, 15166008, 16956961 and 2 more]; SLC10A2 [PMID 6469982, 7592981, 8132774, 9109432, 12719981, 12851823 and 1 more]; SLC12A1 [PMID 7629105, 8640224, 10617769, 12657561, 12719981, 12739168]; SLC12A3 [PMID 8528245, 8670281, 8812482, 12719981, 12739168]; SLC13A1 [PMID 10811962, 11161786, 12719981]; SLC13A2 [PMID 8946005, 8967342, 12177002, 12445824, 12719981]; SLC13A3 [PMID 10099705, 10794676, 12719981]; SLC13A4 [PMID 10535998, 12719981, 15607730]; SLC13A5 [PMID 8946005, 8967342, 12177002, 12445824, 12719981]; SLC17A1 [PMID 8815811, 12719981, 12750889, 12759754, 12811560]; SLC17A2 [PMID 8815811, 12719981, 12750889, 12759754, 12811560]; SLC17A3 [PMID 8815811, 12719981, 12750889, 12759754, 12811560].
SLC6A8 catalyses a step that follows the step catalysed by SLC17A4 [PMID 8815811, 12719981, 12750889, 12759754, 12811560]; SLC1A1 [PMID 12719981, 14530974]; SLC1A2 [PMID 12719981, 14530974]; SLC1A4 [PMID 11824937, 12719981, 14502423, 14530974]; SLC1A5 [PMID 12719981, 14530974]; SLC1A6 [PMID 12719981, 14530974]; SLC1A7 [PMID 12719981, 14530974]; SLC20A1 [PMID 8815811, 12719981, 12750889, 12759754, 12811560]; SLC22A5 [PMID 10747860, 10891391, 10930503, 11133652, 11325958, 12719981 and 1 more]; SLC23A1 [PMID 10471399, 10556483, 10556521, 10631088, 11396616, 12719981 and 3 more]; SLC24A2 [PMID 7953292, 9478004, 10484410, 10662833, 11294880, 12379639 and 2 more]; SLC24A3 [PMID 7953292, 9478004, 10484410, 10662833, 11294880, 12379639 and 2 more]; SLC25A20 [PMID 10823827, 12719981]; SLC27A2 [PMID 10479480, 12719981, 12856180, 15522816]; SLC27A3 [PMID 9878842, 12719981, 12856180, 15522816]; SLC27A4 [PMID 9878842, 12719981, 12856180, 15522816]; SLC27A5 [PMID 10479480, 12719981, 12856180, 15522816]; SLC28A2 [PMID 12719981, 12856181]; SLC28A3 [PMID 12719981, 12856181]; SLC34A2 [PMID 8815811, 12719981, 12750889, 12759754, 12811560]; SLC34A3 [PMID 8815811, 12719981, 12750889, 12759754, 12811560]; SLC38A1 [PMID 1348489, 1376926, 7534987, 8954799, 10391915, 10747860 and 10 more]; SLC38A2 [PMID 1348489, 7534987, 8954799, 10747860, 10891391, 10930503 and 8 more]; SLC38A3 [PMID 10823827, 12719981, 12845534, 18195088]; SLC38A4 [PMID 1348489, 1376926, 7534987, 8954799, 10391915, 10747860 and 10 more].
SLC6A8 catalyses a step that follows the step catalysed by SLC38A5 [PMID 10823827, 12719981, 12845534, 18195088]; SLC3A1 [PMID 12719981, 14770310]; SLC3A2 [PMID 1348489, 1376926, 7534987, 8954799, 10391915, 10891391 and 10 more]; SLC4A10 [PMID 12719981, 14722772]; SLC4A7 [PMID 7945388, 9235899, 9651366, 10347222, 10362779, 10545938 and 9 more]; SLC4A8 [PMID 12719981, 14722772]; SLC5A1 [PMID 1372904, 2490366, 7537337, 7789985, 8063771, 8559252 and 11 more]; SLC5A10 [PMID 1372904, 1415574, 7537337, 7789985, 8282810, 11133510 and 4 more]; SLC5A11 [PMID 1372904, 7537337, 7789985, 12039040, 12133831, 12719981 and 2 more]; SLC5A12 [PMID 1372904, 1415574, 7537337, 7789985, 8282810, 11133510 and 4 more]; SLC5A2 [PMID 1372904, 1415574, 7537337, 7789985, 8282810, 11133510 and 4 more]; SLC5A3 [PMID 1372904, 1415574, 2490366, 7537337, 7789985, 8063771 and 15 more]; SLC5A5 [PMID 1372904, 2490366, 7537337, 7789985, 8063771, 8559252 and 9 more]; SLC5A7 [PMID 11027560, 11068039, 12675135, 12719981]; SLC5A9 [PMID 1372904, 1415574, 7537337, 7789985, 8282810, 11133510 and 5 more]; SLC6A1 [PMID 12719981]; SLC6A11 [PMID 12719981]; SLC6A12 [PMID 12719981]; SLC6A13 [PMID 12719981]; SLC6A14 [PMID 1348489, 1376926, 7534987, 8954799, 10391915, 10747860 and 12 more]; SLC6A2 [PMID 12719981]; SLC6A20 [PMID 12719981, 15632147, 18195088, 18400692, 19184091, 19657969]; SLC6A3 [PMID 12719981]; SLC6A4 [PMID 12719981]; SLC6A5 [PMID 12719981].
SLC6A8 catalyses a step that follows the step catalysed by SLC6A6 [PMID 1324004, 2206910, 8010975, 12719981, 15166008, 16956961 and 2 more]; SLC6A7 [PMID 12719981]; SLC7A1 [PMID 1348489, 1376926, 7534987, 8954799, 10391915, 10747860 and 10 more]; SLC7A2 [PMID 1348489, 1376926, 7534987, 8954799, 10391915, 10747860 and 10 more]; SLC7A3 [PMID 1348489, 1376926, 7534987, 8954799, 10391915, 10747860 and 10 more]; SLC7A5 [PMID 12719981, 14770309, 14770310]; SLC7A6 [PMID 11546643, 12719981, 14770309, 14770310, 18195088]; SLC7A7 [PMID 11546643, 12719981, 14770310, 18195088]; SLC7A9 [PMID 12719981, 12811560]; SLC8A2 [PMID 2484986, 7953292, 12406570, 12719981]; SLC9A1 [PMID 2536298, 2581505, 7631746, 7759094, 8199403, 8595899 and 4 more]; SLC9A2 [PMID 2536298, 2581505, 7631746, 7759094, 8199403, 8595899 and 4 more]; SLC9A3 [PMID 2536298, 2581505, 7631746, 7759094, 8199403, 8595899 and 4 more]; SLC9A4 [PMID 2536298, 2581505, 7631746, 7759094, 8199403, 8595899 and 4 more]; SLC9A7 [PMID 11279194, 12719981, 15522866]; SLC9A8 [PMID 11279194, 12719981, 15522866].
SLC6A8 catalyses a step that precedes the step catalysed by ATP1A1 [PMID 2430951, 2477373, 2559024, 2838329, 7945388, 7953292 and 14 more]; ATP1A2 [PMID 2430951, 2477373, 2559024, 2838329, 7945388, 7953292 and 14 more]; ATP1A3 [PMID 2430951, 2477373, 2559024, 2838329, 7945388, 7953292 and 14 more]; ATP1A4 [PMID 2430951, 2477373, 2559024, 2838329, 7945388, 7953292 and 14 more]; ATP1B1 [PMID 2430951, 2477373, 2559024, 2838329, 7945388, 7953292 and 14 more]; ATP1B2 [PMID 2430951, 2477373, 2559024, 2838329, 7945388, 7953292 and 14 more]; ATP1B3 [PMID 2430951, 2477373, 2559024, 2838329, 7945388, 7953292 and 14 more]; ATP1B4 [PMID 8833915, 9159180, 10456317, 12719981]; CKB [PMID 2324105, 2883200, 2914937, 3034271, 4524644, 7410371 and 9 more]; CLTRN [PMID 12719981, 15632147, 18195088, 18400692, 19184091, 19657969]; GAMT [PMID 2001229, 12719981]; RRM1 [PMID 1324004, 2206910, 12719981, 14722772, 15166008, 16956961 and 2 more]; RRM2 [PMID 1324004, 2206910, 12719981, 14722772, 15166008, 16956961 and 2 more]; RRM2B [PMID 1324004, 2206910, 12719981, 14722772, 15166008, 16956961 and 2 more]; SLC10A2 [PMID 6469982, 7592981, 8132774, 9109432, 12719981, 12851823 and 1 more]; SLC12A1 [PMID 7629105, 8640224, 10617769, 12657561, 12719981, 12739168]; SLC12A3 [PMID 8528245, 8670281, 8812482, 12719981, 12739168]; SLC13A1 [PMID 10811962, 11161786, 12719981]; SLC13A2 [PMID 8946005, 8967342, 12177002, 12445824, 12719981]; SLC13A3 [PMID 10099705, 10794676, 12719981]; SLC13A4 [PMID 10535998, 12719981, 15607730]; SLC13A5 [PMID 8946005, 8967342, 12177002, 12445824, 12719981]; SLC17A1 [PMID 8815811, 12719981, 12750889, 12759754, 12811560]; SLC17A2 [PMID 8815811, 12719981, 12750889, 12759754, 12811560]; SLC17A3 [PMID 7945388, 8815811, 12719981, 12750889, 12759754, 12811560 and 2 more].
SLC6A8 catalyses a step that precedes the step catalysed by SLC17A4 [PMID 8815811, 12719981, 12750889, 12759754, 12811560]; SLC1A1 [PMID 12719981, 14530974]; SLC1A2 [PMID 12719981, 14530974]; SLC1A4 [PMID 11824937, 12719981, 14502423, 14530974]; SLC1A5 [PMID 12719981, 14530974]; SLC1A6 [PMID 12719981, 14530974]; SLC1A7 [PMID 12719981, 14530974]; SLC20A1 [PMID 8815811, 12719981, 12750889, 12759754, 12811560]; SLC22A5 [PMID 10747860, 10891391, 10930503, 11133652, 11325958, 12719981 and 1 more]; SLC23A1 [PMID 10471399, 10556483, 10556521, 10631088, 11396616, 12719981 and 3 more]; SLC24A2 [PMID 7953292, 9478004, 10484410, 10662833, 11294880, 12379639 and 2 more]; SLC24A3 [PMID 7953292, 9478004, 10484410, 10662833, 11294880, 12379639 and 2 more]; SLC25A20 [PMID 10823827, 12719981]; SLC27A2 [PMID 10479480, 12719981, 12856180, 15522816]; SLC27A3 [PMID 9878842, 12719981, 12856180, 15522816]; SLC27A4 [PMID 9878842, 12719981, 12856180, 15522816]; SLC27A5 [PMID 10479480, 12719981, 12856180, 15522816]; SLC28A2 [PMID 12719981, 12856181]; SLC28A3 [PMID 12719981, 12856181]; SLC34A2 [PMID 8815811, 12719981, 12750889, 12759754, 12811560]; SLC34A3 [PMID 8815811, 12719981, 12750889, 12759754, 12811560]; SLC38A1 [PMID 1348489, 1376926, 7534987, 8954799, 10391915, 10747860 and 10 more]; SLC38A2 [PMID 1348489, 7534987, 8954799, 10747860, 10891391, 10930503 and 8 more]; SLC38A3 [PMID 10823827, 12719981, 12845534, 18195088]; SLC38A4 [PMID 1348489, 1376926, 7534987, 8954799, 10391915, 10747860 and 10 more].
SLC6A8 catalyses a step that precedes the step catalysed by SLC38A5 [PMID 10823827, 12719981, 12845534, 18195088]; SLC3A1 [PMID 12719981, 14770310]; SLC3A2 [PMID 1348489, 1376926, 7534987, 8954799, 10391915, 10891391 and 10 more]; SLC4A10 [PMID 12719981, 14722772]; SLC4A7 [PMID 7945388, 9235899, 9651366, 10347222, 10362779, 10545938 and 9 more]; SLC4A8 [PMID 12719981, 14722772]; SLC5A1 [PMID 1372904, 2490366, 7537337, 7789985, 8063771, 8559252 and 11 more]; SLC5A10 [PMID 1372904, 1415574, 7537337, 7789985, 8282810, 11133510 and 4 more]; SLC5A11 [PMID 1372904, 7537337, 7789985, 12039040, 12133831, 12719981 and 2 more]; SLC5A12 [PMID 1372904, 1415574, 7537337, 7789985, 8282810, 11133510 and 4 more]; SLC5A2 [PMID 1372904, 1415574, 7537337, 7789985, 8282810, 11133510 and 4 more]; SLC5A3 [PMID 1372904, 1415574, 2490366, 7537337, 7789985, 8063771 and 15 more]; SLC5A5 [PMID 1372904, 2490366, 7537337, 7789985, 8063771, 8559252 and 9 more]; SLC5A7 [PMID 11027560, 11068039, 12675135, 12719981]; SLC5A9 [PMID 1372904, 1415574, 7537337, 7789985, 8282810, 11133510 and 5 more]; SLC6A1 [PMID 12719981]; SLC6A11 [PMID 12719981]; SLC6A12 [PMID 12719981]; SLC6A13 [PMID 12719981]; SLC6A14 [PMID 1348489, 1376926, 7534987, 8954799, 10391915, 10747860 and 12 more]; SLC6A2 [PMID 12719981]; SLC6A20 [PMID 12719981, 15632147, 18195088, 18400692, 19184091, 19657969]; SLC6A3 [PMID 12719981]; SLC6A4 [PMID 12719981]; SLC6A5 [PMID 12719981].
SLC6A8 catalyses a step that precedes the step catalysed by SLC6A6 [PMID 1324004, 2206910, 8010975, 12719981, 15166008, 16956961 and 2 more]; SLC6A7 [PMID 12719981]; SLC7A1 [PMID 1348489, 1376926, 7534987, 8954799, 10391915, 10747860 and 10 more]; SLC7A2 [PMID 1348489, 1376926, 7534987, 8954799, 10391915, 10747860 and 10 more]; SLC7A3 [PMID 1348489, 1376926, 7534987, 8954799, 10391915, 10747860 and 10 more]; SLC7A5 [PMID 12719981, 14770309, 14770310]; SLC7A6 [PMID 11546643, 12719981, 14770309, 14770310, 18195088]; SLC7A7 [PMID 11546643, 12719981, 14770310, 18195088]; SLC7A9 [PMID 12719981, 12811560]; SLC8A2 [PMID 2484986, 7953292, 12406570, 12719981]; SLC9A1 [PMID 2536298, 2581505, 7631746, 7759094, 8199403, 8595899 and 4 more]; SLC9A2 [PMID 2536298, 2581505, 7631746, 7759094, 8199403, 8595899 and 4 more]; SLC9A3 [PMID 2536298, 2581505, 7631746, 7759094, 8199403, 8595899 and 4 more]; SLC9A4 [PMID 2536298, 2581505, 7631746, 7759094, 8199403, 8595899 and 4 more]; SLC9A7 [PMID 7945388, 11279194, 11940519, 12719981, 12889669, 15522866]; SLC9A8 [PMID 7945388, 11279194, 12719981, 12889669, 15522866].
SLC6A8 controls transport of the chemical Sodium [PMID 12719981]; creatine [PMID 12719981].